# D-fructose-1,6-bisphosphate D-glyceraldehyde-3-phosphate-lyase (glycerone-phosphate-forming)
KEGG reaction R01068

[Equation]
D-Fructose 1,6-bisphosphate <=> Glycerone phosphate + D-Glyceraldehyde 3-phosphate

[Compounds]
  Glycerone phosphate (C00111, C3H7O6P)
  D-Glyceraldehyde 3-phosphate (C00118, C3H7O6P)
  D-Fructose 1,6-bisphosphate (C00354, C6H14O12P2)

[Substrate-product pairs]
  Glycerone phosphate / D-Fructose 1,6-bisphosphate (RC00438)
  D-Glyceraldehyde 3-phosphate / D-Fructose 1,6-bisphosphate (RC00439)

[Pathways]
  Glycolysis / Gluconeogenesis (map00010)
  Pentose phosphate pathway (map00030)
  Fructose and mannose metabolism (map00051)
  Methane metabolism (map00680)
  Carbon fixation by Calvin cycle (map00710)
  Metabolic pathways (map01100)
  Biosynthesis of secondary metabolites (map01110)
  Microbial metabolism in diverse environments (map01120)
  Carbon metabolism (map01200)
  Biosynthesis of amino acids (map01230)

[Modules]
  Glycolysis (Embden-Meyerhof pathway), glucose => pyruvate (M00001)
  Gluconeogenesis, oxaloacetate => fructose-6P (M00003)
  Reductive pentose phosphate cycle (Calvin cycle) (M00165)
  Formaldehyde assimilation, xylulose monophosphate pathway (M00344)
  Formaldehyde assimilation, ribulose monophosphate pathway (M00345)

[Enzymes]
  fructose-bisphosphate aldolase (EC 4.1.2.13)

[Orthologs]
  fructose 1,6-bisphosphate aldolase/phosphatase (fbp, K01622)
  fructose-bisphosphate aldolase, class I (ALDO, K01623): human ALDOA, ALDOB, ALDOC; Arabidopsis PDE345, FBA1, FBA6, FBA8, FBA7, FBA5, FBA2, FBA4
  fructose-bisphosphate aldolase, class II (FBA, fbaA, K01624): budding yeast FBA1; E. coli fbaA
  fructose-bisphosphate aldolase, class I (fbaB, K11645): E. coli fbaB
  fructose-bisphosphate aldolase / 6-deoxy-5-ketofructose 1-phosphate synthase (K16305)
  fructose-bisphosphate aldolase / 2-amino-3,7-dideoxy-D-threo-hept-6-ulosonate synthase (K16306)

[Cross-references]
  RHEA: 14732
